# Epha6
Organism: Mus musculus
Protein name: Ephrin type-A receptor 6

Receptors in cell-cell communication lists:
- Efna2 (Ephrin-A2): listed by Baccin 2020, ConnectomeDB2025; most lists have ligand and receptor the other way round; membrane ligand; curators' verdict: not expressed; PMID 22568954
- Efna3 (Ephrin-A3): listed by Baccin 2020, ConnectomeDB2025; most lists have ligand and receptor the other way round; inferred from the human pair; membrane ligand; curators' verdict: not expressed; PMID 22568954
- Efna4 (Ephrin-A4): listed by Baccin 2020, ConnectomeDB2025; most lists have ligand and receptor the other way round; membrane ligand; curators' verdict: not expressed; PMID 22568954
- Efna5 (Ephrin-A5): listed by Baccin 2020, ConnectomeDB2025; most lists have ligand and receptor the other way round; inferred from the human pair; membrane ligand; curators' verdict: not expressed; PMID 22568954
- Efna1 (Ephrin-A1): listed by ConnectomeDB2025; most lists have ligand and receptor the other way round; PMID 22568954
- Efnb2 (Ephrin-B2): listed by Baccin 2020; most lists have ligand and receptor the other way round; membrane ligand; curators' verdict: not expressed